Type: protein
Organism: Homo sapiens

Targets:
- [this protein] up-regulates Angiogenesis (phenotype) (indirect). PMID 17326328
- [this protein] up-regulates FLT4 by binding. PMID 9435229
- [this protein] up-regulates KDR by binding. PMID 9435229
- [this protein] up-regulates NRP2 by binding. PMID 16816121

Regulator: VEGFC
Identifier: P49767
Protein name: Vascular endothelial growth factor C